PIP4K2B
Organism: Homo sapiens

Complexes listed under this subunit:
- HT_DM_Cluster272: PIP4K2A, PIP4K2B, TMEM205, PIP4K2C, TSR3 [Compleat; PMID 22036573]
- PIP4K2B x2 [PDB; PDB:3x0a, PDB:7em2, PDB:3wzz, PDB:7em6, PDB:7em8, PDB:7n81, PDB:3x09, PDB:3x05]